Uncharacterized protein YfgD (yfgD, b2495, UniProt P76569)

Organism: Escherichia coli K-12 MG1655
General function: arsenate reductase (glutaredoxin) activity

Reactions:
Arsenate ion + Glutaredoxin <=> Arsenite + Glutaredoxin disulfide + Water

Gene Ontology:
Function: arsenate reductase (glutaredoxin) activity